Reaction: quinidine + quinine + 2 NADP(+) = 3 H(+) + 2 quinidinone + 2 NADPH
Mass and charge balanced.
Compounds:
- quinidine (MNXM1371402; chebi:28593), C20H24N2O2, charge 0, SMILES C=C[C@H]1CN2CC[C@H]1C[C@@H]2[C@@H](O)C1=CC=NC2=CC=C(OC)C=C21
- quinine (MNXM2862; chebi:137041), C20H25N2O2, charge 1, SMILES C=C[C@H]1C[N@@H+]2CC[C@H]1C[C@H]2[C@H](O)C1=CC=NC2=C1C=C(OC)C=C2
- NADP(+) (MNXM5; chebi:58349), C21H25N7O17P3, charge -3, SMILES NC(=O)C1=CC=C[N+]([C@@H]2O[C@H](COP(=O)([O-])OP(=O)([O-])OC[C@H]3O[C@@H](N4C=NC5=C4N=CN=C5N)[C@H](OP(=O)([O-])[O-])[C@@H]3O)[C@@H](O)[C@H]2O)=C1
- H(+) (MNXM1; mnx:PROTON), H, charge 1, SMILES [H+]
- quinidinone (MNXM735611; metacycM:CPD-9848), C20H22N2O2, charge 0, SMILES C=C[C@@H]1CN2CC[C@@H]1CC2C(=O)C1=CC=NC2=C1C=C(OC)C=C2
- NADPH (MNXM738702; chebi:57783), C21H26N7O17P3, charge -4, SMILES NC(=O)C1=CN([C@@H]2O[C@H](COP(=O)([O-])OP(=O)([O-])OC[C@H]3O[C@@H](N4C=NC5=C4N=CN=C5N)[C@H](OP(=O)([O-])[O-])[C@@H]3O)[C@@H](O)[C@H]2O)C=CC1

The same reaction in each source database:
- MetaCyc: quinine + quinidine + 2 NADP+ <=> 2 quinidinone + 2 NADPH + 4 H+
- ModelSEED: 2 NADP + Quinine + Quinidine = 2 NADPH + 2 H+ + 2 Quinidinone

Names: cinchoninone NADPH oxidoreductase
EC numbers: 1.1.1
Source identifiers: MetaCyc RXN-9212, ModelSEED rxn47230
MetaNetX MNXR122710
